Pectolinarigenin
KEGG compound C17784
Also called: 5,7-Dihydroxy-4',6-dimethoxyflavone

Properties
  Formula: C17H14O6
  Exact mass: 314.079
  Mol weight: 314.2895

Classification
  Lipids > PK  Polyketides > PK12 Flavonoids > PK1211 Flavones and Flavonols

Cross-references
  CAS: 520-12-7
  PubChem: 96024103
  ChEBI: 81336
  LIPIDMAPS: LMPK12111164
  KNApSAcK: C00003838
  NIKKAJI: J6.599D
